YFH7 (SGD:S000001903)
Organism: Saccharomyces cerevisiae S288C
Type: Gene Ontology causal activity model

Annotated activities:
- YFH7 has ATP hydrolysis activity [PMID 18004758]
- YFH7 has kinase activity [PMID 18004758]
- YFH7 acts in phosphorylation [PMID 18004758]
Other statements:
- YFH7 has no recorded location [GO_REF:0000015]